maza (ZFIN:ZDB-GENE-110603-4)
Organism: Danio rerio
Type: Gene Ontology causal activity model

Annotated activities:
- maza acts causally upstream of or within eye development [PMID 22566537]
- maza acts causally upstream of or within brain development [PMID 22566537]